Mitochondrial pathway: Lysine metabolism
Species: Homo sapiens
Database: MitoCarta3.0 (Rath et al. 2021, PMID:33174596)
Parent terms: is a Amino acid metabolism

Members (16):
- AADAT (aminoadipate aminotransferase): (matrix)
- AASS (aminoadipate-semialdehyde synthase): (matrix)
- ACAA2 (acetyl-CoA acyltransferase 2): (matrix)
- ACAT1 (acetyl-CoA acetyltransferase 1): (matrix)
- ALDH7A1 (aldehyde dehydrogenase 7 family member A1): (matrix)
- DHTKD1 (dehydrogenase E1 and transketolase domain containing 1): (matrix)
- DLD (dihydrolipoamide dehydrogenase): (matrix)
- DLST (dihydrolipoamide S-succinyltransferase): (matrix)
- ECHS1 (enoyl-CoA hydratase, short chain 1): (matrix)
- ETFA (electron transfer flavoprotein subunit alpha): (matrix)
- ETFB (electron transfer flavoprotein subunit beta): (matrix)
- ETFDH (electron transfer flavoprotein dehydrogenase): (inner membrane)
- GCDH (glutaryl-CoA dehydrogenase): (matrix)
- HADH (hydroxyacyl-CoA dehydrogenase): (matrix)
- HADHB (hydroxyacyl-CoA dehydrogenase trifunctional multienzyme complex subunit beta): (inner membrane)
- SLC25A29 (solute carrier family 25 member 29): (inner membrane)
